MNXR153987: Very-long-chain 3-oxoacyl-CoA synthase (24:0 forming)

Reaction: 3-oxo-tetracosanoyl-CoA (MNXM1091918) + CO2 (MNXM13) + CoA (MNXM727276) = Docosanoyl-CoA (MNXM1092601) + malonyl-CoA (MNXM1106093)
Not balanced or not checked.
Compounds:
- 3-oxo-tetracosanoyl-CoA (MNXM1091918; biggM:3ottccoa)
- CO2 (MNXM13; chebi:16526), CO2, charge 0, SMILES O=C=O
- CoA (MNXM727276; chebi:57287), C21H32N7O16P3S, charge -4, SMILES CC(C)(COP(=O)([O-])OP(=O)([O-])OC[C@H]1O[C@@H](N2C=NC3=C2N=CN=C3N)[C@H](O)[C@@H]1OP(=O)([O-])[O-])[C@@H](O)C(=O)NCCC(=O)NCCS
- Docosanoyl-CoA (MNXM1092601; biggM:behencoa)
- malonyl-CoA (MNXM1106093; chebi:57384), C24H33N7O19P3S, charge -5, SMILES CC(C)(COP(=O)([O-])OP(=O)([O-])OC[C@H]1O[C@@H](N2C=NC3=C2N=CN=C3N)[C@H](O)[C@@H]1OP(=O)([O-])[O-])[C@@H](O)C(=O)NCCC(=O)NCCSC(=O)CC(=O)[O-]

The same reaction in each source database:
- BiGG 3OAS240_c (Very-long-chain 3-oxoacyl-CoA synthase (24:0 forming)): CO2 CO2 + Coenzyme A + 3-oxo-tetracosanoyl-CoA = H+ + Malonyl CoA C24H33N7O19P3S + Docosanoyl-CoA
